MNXR199203: reaction in the MetaNetX namespace

Reaction: UDP (MNXM1102128) + 3-O-{alpha-L-Rha-(1->3)-[beta-D-Gal-(1->2)]-beta-D-GlcA}-quillaic acid beta-D-Xyl-(1->4)-alpha-L-Rha-(1->2)-beta-D-Fuc ester (MNXM1413224) + H(+) (MNXM1) = UDP-alpha-D-xylose (MNXM1363954) + 3-O-{alpha-L-Rha-(1->3)-[beta-D-Gal-(1->2)]-beta-D-GlcA}-quillaic acid alpha-L-Rha-(1->2)-beta-D-Fuc ester (MNXM1413225)
Mass and charge balanced.
Compounds:
- UDP (MNXM1102128; chebi:58223), C9H11N2O12P2, charge -3, SMILES O=C1C=CN([C@@H]2O[C@H](COP(=O)([O-])OP(=O)([O-])[O-])[C@@H](O)[C@H]2O)C(=O)N1
- 3-O-{alpha-L-Rha-(1->3)-[beta-D-Gal-(1->2)]-beta-D-GlcA}-quillaic acid beta-D-Xyl-(1->4)-alpha-L-Rha-(1->2)-beta-D-Fuc ester (MNXM1413224; chebi:234179), C65H101O32, charge -1, SMILES C[C@@H]1O[C@@H](O[C@H]2[C@H](O)[C@@H](C(=O)[O-])O[C@@H](O[C@H]3CC[C@]4(C)[C@H]5CC=C6[C@@H]7CC(C)(C)CC[C@]7(C(=O)O[C@@H]7O[C@H](C)[C@H](O)[C@H](O)[C@H]7O[C@@H]7O[C@@H](C)[C@H](O[C@@H]8OC[C@@H](O)[C@H](O)[C@H]8O)[C@@H](O)[C@H]7O)[C@H](O)C[C@@]6(C)[C@]5(C)CC[C@H]4[C@]3(C)C=O)[C@@H]2O[C@@H]2O[C@H](CO)[C@H](O)[C@H](O)[C@H]2O)[C@H](O)[C@H](O)[C@H]1O
- H(+) (MNXM1; mnx:PROTON), H, charge 1, SMILES [H+]
- UDP-alpha-D-xylose (MNXM1363954; chebi:57632), C14H20N2O16P2, charge -2, SMILES O=C1C=CN([C@@H]2O[C@H](COP(=O)([O-])OP(=O)([O-])O[C@H]3OC[C@@H](O)[C@H](O)[C@H]3O)[C@@H](O)[C@H]2O)C(=O)N1
- 3-O-{alpha-L-Rha-(1->3)-[beta-D-Gal-(1->2)]-beta-D-GlcA}-quillaic acid alpha-L-Rha-(1->2)-beta-D-Fuc ester (MNXM1413225; chebi:234180), C60H93O28, charge -1, SMILES C[C@@H]1O[C@@H](O[C@H]2[C@H](OC(=O)[C@]34CCC(C)(C)C[C@H]3C3=CC[C@@H]5[C@@]6(C)CC[C@H](O[C@@H]7O[C@H](C(=O)[O-])[C@@H](O)[C@H](O[C@@H]8O[C@@H](C)[C@H](O)[C@@H](O)[C@H]8O)[C@H]7O[C@@H]7O[C@H](CO)[C@H](O)[C@H](O)[C@H]7O)[C@@](C)(C=O)[C@@H]6CC[C@@]5(C)[C@]3(C)C[C@H]4O)O[C@H](C)[C@H](O)[C@@H]2O)[C@H](O)[C@H](O)[C@H]1O
EC numbers: 2.4.2.-

The same reaction in each source database:
- KEGG R13160: Quillaic acid 3-O-alpha-L-rhamnosyl-1,3-(beta-D-galactosyl-1,2)-beta-D-glucuronide-28-O-alpha-L-rhamnosyl-1,2-beta-D-fucoside + UDP-D-xylose <=> Quillaic acid 3-O-alpha-L-rhamnosyl-1,3-(beta-D-galactosyl-1,2)-beta-D-glucuronide-28-O-beta-D-xylosyl-1,4-alpha-L-rhamnosyl-1,2-beta-D-fucoside + UDP
